Pathway figure: Taxonomic profiling and functional genes for vitamin B12 biosynthesis in EMPs
Paper: Linking metagenomic insight to cultivable microbes: isolation of a vitamin B12-producing Sphingomonad from Indonesian tempeh. Sena Chandra Wijaya, et al. BMC Microbiol. 2026;26(NA). PMC12911007, F1

Caption: Taxonomic profiling and functional genes for vitamin B12 biosynthesis in EMPs. The taxonomy plot revealed that only 0.4% of the microbes in the EMP sample produced vitamin B12. The genes associated with the aerobic pathway were found in the sample. Note: HBA (hydrogenobyrinate a,c-diamide), TPM (transcripts per million)
